EXOSC8 (exosome component 8)
Signalling relations curated in SPIKE. Organism: Homo sapiens.

Upstream: E2F6 activates (+) EXOSC8 by transcription regulation. Generated from Curie catalysis cre1006 and reaction () [Calzone 2008, PMID 18319725]
Upstream: E2F1 activates (+) EXOSC8 by transcription regulation. CDTYPE:UNKNOWN_TRANSITION
CELLDESIGNER_TYPE: TRANSCRIPTIONGenerated from Curie catalysis cre945 and reaction (re945) [Calzone 2008, PMID 18319725]
Upstream: E2F4 activates (+) EXOSC8 by transcription regulation. CDTYPE:UNKNOWN_TRANSITION
CELLDESIGNER_TYPE: TRANSCRIPTIONGenerated from Curie catalysis cre1120 and reaction (re1120) [Calzone 2008, PMID 18319725]
Interacts with: DIS3 (Y2H) [PMID 15231747]; EXOSC1 (Y2H) [PMID 15231747, 17145710]; CWC22 (Y2H) [PMID 15231747]; ZFP36 (Y2H) [PMID 15231747, 17145710]; RASSF1 (Y2H) [PMID 15231747]; EXOSC10 (Y2H) [PMID 15231747, 17145710]; XRN2 (Y2H) [PMID 17145710]; MKRN1 (Y2H) [PMID 15231747, 17145710]; FOXN3 (Y2H) [PMID 15231747, 17145710]; EXOSC8 (Y2H) [PMID 15231747]; EXOSC8 (Y2H) [PMID 15231747]; LSM1 (Y2H) [PMID 15231747, 17145710]; UPF2 (Y2H) [PMID 15231747]; LSM7 (Y2H) [PMID 17145710]; FHOD1 (Y2H) [PMID 15231747, 17145710]; EXOSC3 (Y2H) [PMID 15231747, 17145710]; EXOSC5 (Y2H) [PMID 12419256, 17145710]; MTMR3 (Y2H) [PMID 12419256, 17145710]